MNXR193865: reaction in the MetaNetX namespace

Reaction: methylarsonite (MNXM732489) [side 1] = methylarsonite (MNXM732489) [side 2]
Mass and charge balanced. Transport between compartments.

The same reaction in each source database:
- MetaCyc RXN-22378: methylarsonite [outside] => methylarsonite [inside]
